# MAP3K8
Type: protein
Organism: Homo sapiens
Identifier: P41279
Protein name: Mitogen-activated protein kinase kinase kinase 8

Curated causal relations that act on it:
1. TLR4 (Toll-like receptor 4) up-regulates the activity of MAP3K8 (indirect).
  Evidence (PMID 16484370; Mus musculus): Our findings indicate that the Tpl2/MEK/ERK signaling module is a master regulator of ERK-dependent gene expression downstream of TLRs in different hemopoietic cells
2. TRAF6 (TNF receptor-associated factor 6) up-regulates the activity of MAP3K8 (indirect).
  Evidence (PMID 16371247; Homo sapiens, HEK-293 cell): The activation of Cot-MKK1-ERK1/ERK2 signalling pathway by IL-1 is dependent on the activity of the transducer protein TRAF6.
3. AKT (protein family: AKT1, AKT2, AKT3) up-regulates the activity of MAP3K8 by phosphorylation at Ser413 (LERKRLLsRKELELP), Ser400 (EDQPRCQsLDSALLE).
  Evidence (PMID 12138205; Homo sapiens, HEK-293 cell): Akt-dependent phosphorylation of Cot occurs exclusively on serines 400 and 413. Akt to phosphorylate Cot at two sites in the carboxy-terminal domain, at least one of which may promote binding of substrates or coactivators to Cot, or alternatively may relieve binding of a negative regulator.
4. AKT1 (RAC-alpha serine/threonine-protein kinase) up-regulates the activity of MAP3K8 by phosphorylation at Ser413 (LERKRLLsRKELELP), Ser400 (EDQPRCQsLDSALLE).
  Evidence (PMID 12138205; Homo sapiens, HEK-293 cell): Akt-dependent phosphorylation of Cot occurs exclusively on serines 400 and 413. Akt to phosphorylate Cot at two sites in the carboxy-terminal domain, at least one of which may promote binding of substrates or coactivators to Cot, or alternatively may relieve binding of a negative regulator.
5. NFKB1 (Nuclear factor NF-kappa-B p105 subunit) down-regulates MAP3K8 by binding; acting in NfKb-p65/p50.
  Evidence (PMID 22435554; Homo sapiens): Tpl-2 is stoichiometrically complexed with the nf-kb inhibitory protein, nf-kb1 p105, and the ubiquitin-binding protein abin-2, both of which are required to maintain tpl-2 protein stability. Binding to p105 also prevents tpl-2 from phosphorylating mek
6. NfKb-p65/p50 (complex: NFKB1, RELA) down-regulates MAP3K8 by binding.
  Evidence (PMID 22435554; Homo sapiens): Tpl-2 is stoichiometrically complexed with the nf-kb inhibitory protein, nf-kb1 p105, and the ubiquitin-binding protein abin-2, both of which are required to maintain tpl-2 protein stability. Binding to p105 also prevents tpl-2 from phosphorylating mek